ModelSEED biochemistry: compounds

6-Acetonyl-5,6-dihydrosanguinarine (cpd08981): formula C23H19NO5, charge 0, mass 389.0; SMILES CC(=O)CC1c2c(ccc3c2OCO3)-c2ccc3cc4c(cc3c2N1C)OCO4; InChIKey ONEHMWWDDDSJBB-UHFFFAOYSA-N; synonyms (+/-)-6-Acetonyldihydrosanguinarine; (+/-)-8-Acetonyldihydrosanguinarine; KEGG C12201
Platenolide I (cpd08982): formula C20H32O6, charge 0, mass 368.0; SMILES CC[C@H]1C[C@@H](C)C(=O)/C=C/C=C/C[C@@H](C)OC(=O)C[C@@H](O)[C@H](OC)[C@H]1O; InChIKey VWVDRJWACDDRKD-SECFAUQFSA-N; synonyms Platenolide A; KEGG C12202
Mycobactin S (cpd08995): formula C44H69N5O10, charge 0, mass 827.0; SMILES CCCCCCCCCCCCCCC/C=C/C(=O)N(O)CCCCC(NC(=O)C1COC(c2ccccc2O)=N1)C(=O)OC(C)CC(=O)NC1CCCCN(O)C1=O; InChIKey DQMISKWZRFJSGS-OGLMXYFKSA-N; KEGG C12216; MetaCyc CPD-12071; BiGG mcbts; reaction: ATP + 2 O2 + 2 L-Lysine + L-Threonine + SALC + (R)-3-Hydroxybutanoate + Octadecenoyl-CoA <=> 5 H2O + ADP + Phosphate + CoA + CO2 + 4 H+ + Mycobactin S (rxn10698)
Fe(CN)3 (cpd08996): formula C3FeN3, charge 0, mass 134.0; SMILES N#[C][Fe]([C]#N)[C]#N; InChIKey PANJMBIFGCKWBY-UHFFFAOYSA-N; synonyms Ferric cyanide; Iron cyanide (Fe(CN)3); KEGG C12217
Fe(CN)2 (cpd08997): formula C2FeN2, charge 0, mass 108.0; SMILES N#[C][Fe][C]#N; InChIKey NAVJNPDLSKEXSP-UHFFFAOYSA-N; synonyms Iron cyanide (Fe(CN)2); KEGG C12218
Myxochelin A (cpd08999): formula C20H24N2O7, charge 0, mass 404.0; SMILES O=C(NCCCC[C@@H](CO)NC(=O)c1cccc(O)c1O)c1cccc(O)c1O; InChIKey WNBVGSNESTZACV-LBPRGKRZSA-N; KEGG C12220; MetaCyc CPD-25904; reaction: NADP + Myxochelin A <=> NADPH + H+ + myxochelin aldehyde intermediate (rxn59079)
Myxochelin B (cpd09000): formula C20H26N3O6, charge 1, mass 404.0; SMILES [NH3+]C[C@H](CCCCNC(=O)c1cccc(O)c1O)NC(=O)c1cccc(O)c1O; InChIKey QTARRKFUMCSVOF-LBPRGKRZSA-O; synonyms N-{(2S)-1-amino-6-[(2,3-dihydroxybenzoyl)amino]hexan-2-yl}-2,3-dihydroxybenzamide; KEGG C12221; MetaCyc CPD-25905; reaction: L-Glutamate + myxochelin aldehyde intermediate <=> 2-Oxoglutarate + Myxochelin B (rxn59980)
Hydroxysanguinarine (cpd09001): formula C20H13NO5, charge 0, mass 347.0; SMILES Cn1c(=O)c2c3c(ccc2c2ccc4cc5c(cc4c21)OCO5)OCO3; InChIKey UFHGABBBZRPRJV-UHFFFAOYSA-N; KEGG C12222
N-Methyl-2,3,7,8-tetramethoxy-5,6-dihydrobenzophenathridine-6- ethanoic acid (cpd09002): formula C24H24NO6, charge -1, mass 422.0; SMILES COc1cc2ccc3c(c2cc1OC)N(C)[C@@H](CC(=O)[O-])c1c-3ccc(OC)c1OC; InChIKey ITTVQFYNAAJGHT-KRWDZBQOSA-M; synonyms N-Methyl-2,3,7,8-tetramethoxy-5,6-dihydrobenzophenathridine-6-ethanoic acid; KEGG C12223
N-Methyl-2,3,7,8-tetramethoxybenzophenanthridine-6(5H)-one (cpd09003): formula C22H21NO5, charge 0, mass 379.0; SMILES COc1cc2ccc3c4ccc(OC)c(OC)c4c(=O)n(C)c3c2cc1OC; InChIKey OTYYIACHHIZJSL-UHFFFAOYSA-N; KEGG C12224
Oxychelerythrine (cpd09004): formula C21H17NO5, charge 0, mass 363.0; SMILES COc1ccc2c(c1OC)c(=O)n(C)c1c3cc4c(cc3ccc21)OCO4; InChIKey IHTXRYTWDARUKX-UHFFFAOYSA-N; synonyms 1,2-Dimethoxy-12-methyl-(1,3)benzodioxolo(5,6-c)phenanthridin-13(12H)-one; 6-Oxochelerythrine; KEGG C12225
Norchelerythrine (cpd09005): formula C20H15NO4, charge 0, mass 333.0; SMILES COc1ccc2c(cnc3c4cc5c(cc4ccc23)OCO5)c1OC; InChIKey JGUNQXPMULKFNY-UHFFFAOYSA-N; synonyms 1,2-Dimethoxy-(1,3)benzodioxolo(5,6-c)phenanthridine; KEGG C12226
Sanguilutine (cpd09007): formula C23H24NO5, charge 1, mass 394.0; SMILES COc1cc2ccc3c4c(OC)cc(OC)c(OC)c4c[n+](C)c3c2cc1OC; InChIKey QXVJDCUNQFSDBQ-UHFFFAOYSA-N; KEGG C12228
Chelilutine (cpd09008): formula C22H20NO5, charge 1, mass 378.0; SMILES COc1cc(OC)c2c(c[n+](C)c3c4cc5c(cc4ccc23)OCO5)c1OC; InChIKey LZJHNXHYKRKCDZ-UHFFFAOYSA-N; KEGG C12229
Sanguirubine (cpd09009): formula C22H20NO5, charge 1, mass 378.0; SMILES COc1cc2ccc3c4c(OC)cc5c(c4c[n+](C)c3c2cc1OC)OCO5; InChIKey FUAPOWMHFINSMM-UHFFFAOYSA-N; KEGG C12230
Sanguinine (cpd09011): formula C16H20NO3, charge 1, mass 273.0; SMILES C[NH+]1CC[C@@]23C=C[C@H](O)C[C@@H]2Oc2c(O)ccc(c23)C1; InChIKey OYSGWKOGUVOGFQ-RBOXIYTFSA-O; KEGG C12232; MetaCyc CPD-19442
Lycoramine (cpd09012): formula C17H24NO3, charge 1, mass 289.0; SMILES COc1ccc2c3c1O[C@H]1C[C@@H](O)CC[C@@]31CC[NH+](C)C2; InChIKey GJRMHIXYLGOZSE-JDFRZJQESA-O; synonyms 1,2-Dihydrogalanthamine; KEGG C12233
Epinorlycoramine (cpd09013): formula C16H22NO3, charge 1, mass 275.0; SMILES COc1ccc2c3c1O[C@H]1C[C@H](O)CC[C@@]31CC[NH2+]C2; InChIKey LBIHNERKYNXGRF-FFSVYQOJSA-O; KEGG C12234
Assoanine (cpd09014): formula C17H17NO2, charge 0, mass 267.0; SMILES COc1cc2c(cc1OC)-c1cccc3c1N(CC3)C2; InChIKey JSGDAMUNBMFHFH-UHFFFAOYSA-N; KEGG C12235
Oxoassoanine (cpd09015): formula C17H15NO3, charge 0, mass 281.0; SMILES COc1cc2c(=O)n3c4c(cccc4c2cc1OC)CC3; InChIKey PENHARRUWVHIOQ-UHFFFAOYSA-N; synonyms Dihydropratosine; KEGG C12236
2-O-Acetylpseudolycorine (cpd09016): formula C18H22NO5, charge 1, mass 331.0; SMILES COc1cc2c(cc1O)[C@@H]1[C@H](O)[C@@H](OC(C)=O)C=C3CC[NH+](C2)[C@H]31; InChIKey GLXYETATWBSVGO-WNRNVDISSA-O; KEGG C12237
Papyramine (cpd09017): formula C18H24NO4, charge 1, mass 317.0; SMILES COc1cc2c(cc1OC)[C@@]13C=C[C@@H](OC)CC1[NH+](CC3)C2O; InChIKey JFWCEOZJEWNPOW-GQOQCBKBSA-O; KEGG C12238
9-O-Demethyl-2alpha-hydroxyhomolycorine (cpd09018): formula C17H20NO5, charge 1, mass 317.0; SMILES COc1cc2c(cc1O)[C@@H]1[C@H](OC2=O)[C@@H](O)C=C2CC[NH+](C)[C@H]21; InChIKey QOGSPMDZSUNSAJ-ARLBYUKCSA-O; KEGG C12239
Dubiusine (cpd09019): formula C23H28NO8, charge 1, mass 445.0; SMILES COc1cc2c(cc1OC(=O)CC(C)O)[C@@H]1[C@H](OC2=O)[C@@H](OC(C)=O)C=C2CC[NH+](C)[C@H]21; InChIKey FBWQZJWDTGIERI-MIYFKOFASA-O; KEGG C12240
O-Methyllycorenine (cpd09020): formula C19H26NO4, charge 1, mass 331.0; SMILES COc1cc2c(cc1OC)[C@H]1[C@H]3C(=CC[C@H]1O[C@@H]2OC)CC[NH+]3C; InChIKey ABEASKLJNCROIZ-AXUOBQJMSA-O; KEGG C12241
Chelidonine (cpd09021): formula C20H19NO5, charge 0, mass 353.0; SMILES CN1Cc2c(ccc3c2OCO3)[C@@H]2[C@H]1c1cc3c(cc1C[C@@H]2O)OCO3; InChIKey GHKISGDRQRSCII-ZOCIIQOWSA-N; KEGG C12242
(+/-)-gamma-Lycorane (cpd09022): formula C16H20NO2, charge 1, mass 257.0; SMILES c1c2c(cc3c1OCO3)C1CCC[C@@H]3CC[NH+](C2)[C@H]13; InChIKey UPCSAMZZCYKRAB-BKSIRQEFSA-O; KEGG C12243
3-Buten-1-amine (cpd09023): formula C4H10N, charge 1, mass 72.0; SMILES C=CCC[NH3+]; InChIKey ASVKKRLMJCWVQF-UHFFFAOYSA-O; KEGG C12244
Methyl5-(but-3-en-1-yl)amino-1,3,4-oxadiazole-2-carboxylate (cpd09024): formula C8H11N3O3, charge 0, mass 197.0; SMILES C=CCCNc1nnc(C(=O)OC)o1; InChIKey RYZCYLNZNIEFLI-UHFFFAOYSA-N; KEGG C12245
Anhydrolycorinone (cpd09029): formula C16H11NO3, charge 0, mass 265.0; SMILES O=c1c2cc3c(cc2c2cccc4c2n1CC4)OCO3; InChIKey UJOHABFHKQHIKS-UHFFFAOYSA-N; KEGG C12250
2-Iodo-6-methoxyphenol (cpd09030): formula C7H7IO2, charge 0, mass 250.0; SMILES COc1cccc(I)c1O; InChIKey WPCCNGLWDCQRSM-UHFFFAOYSA-N; KEGG C12251
2-Bromo-5-hydroxy-N-[2-(4-hydroxyphenyl)ethyl]-4-methoxy-N- methylbenzamide (cpd09031): formula C17H18BrNO4, charge 0, mass 380.0; SMILES COc1cc(Br)c(C(=O)N(C)CCc2ccc(O)cc2)cc1O; InChIKey CRZBVPSGSPBXEZ-UHFFFAOYSA-N; synonyms 2-Bromo-5-hydroxy-N-[2-(4-hydroxyphenyl)ethyl]-4-methoxy-N-methylbenzamide; KEGG C12252
Norsanguinine (cpd09032): formula C15H18NO3, charge 1, mass 259.0; SMILES Oc1ccc2c3c1O[C@H]1C[C@@H](O)C=C[C@@]31CC[NH2+]C2; InChIKey UAJBMQOTHJIJOI-WBIUFABUSA-O; KEGG C12253
(+)-Plicamine (cpd09033): formula C26H26N2O6, charge 0, mass 462.0; SMILES CO[C@H]1C=C[C@@]23c4cc5c(cc4C(=O)N(CCc4ccc(O)cc4)[C@@H]2C(=O)N(C)[C@H]3C1)OCO5; InChIKey SWPVBBHHDCMHLN-IRJLPVGZSA-N; KEGG C12254
7-Deoxypancratistatin (cpd09034): formula C14H15NO7, charge 0, mass 309.0; SMILES O=C1N[C@H]2[C@H](O)[C@H](O)[C@@H](O)[C@H](O)[C@@H]2c2cc3c(cc21)OCO3; InChIKey GVGWJJOWWDRYOF-DZDPUUJWSA-N; KEGG C12255
(+)-2,7-Dideoxypancratistatin (cpd09035): formula C14H15NO6, charge 0, mass 293.0; SMILES O=C1N[C@H]2[C@H](O)[C@H](O)C[C@H](O)[C@@H]2c2cc3c(cc21)OCO3; InChIKey DAJUDMPFTLBNMJ-SVUNVAICSA-N; KEGG C12256
(+/-)-Homochelidonine (cpd09036): formula C21H23NO5, charge 0, mass 369.0; SMILES COc1ccc2c(c1OC)CN(C)[C@@H]1c3cc4c(cc3C[C@H](O)[C@H]21)OCO4; InChIKey MADYLZJCRKUBIK-RYGJVYDSSA-N; synonyms Homochelidonine; KEGG C12257
Arnottin II (cpd09037): formula C20H14O7, charge 0, mass 366.0; SMILES COc1ccc2c(c1OC)C(=O)O[C@]21C=Cc2cc3c(cc2C1=O)OCO3; InChIKey JEHSMJTYFMMHKE-HXUWFJFHSA-N; KEGG C12258
(+)-Sceletium A4 (cpd09038): formula C20H25N2O2, charge 1, mass 324.0; SMILES COc1ccc([C@@]23CCc4ncccc4[C@@H]2[NH+](C)CC3)cc1OC; InChIKey VDUITLSRHOBYKB-PMACEKPBSA-O; KEGG C12259
Tortuosamine (cpd09039): formula C20H27N2O2, charge 1, mass 327.0; SMILES C[NH2+]CC[C@]1(c2ccc(OC)c(OC)c2)CCc2ncccc2C1; InChIKey QFRVOGLOHJOHAY-HXUWFJFHSA-O; synonyms (-)-Tortuosamine; KEGG C12260
2,3,4-Trioxycyclopentanone (cpd09040): formula C14H26O4Si, charge 0, mass 286.0; SMILES CC1(C)O[C@@H]2[C@H](O1)C(=O)C[C@H]2O[Si](C)(C)C(C)(C)C; InChIKey KXGMFTLLBZTKAO-UTUOFQBUSA-N; KEGG C12261
4,4-Disubstituted cyclohexenone (cpd09041): formula C19H25NO5, charge 0, mass 347.0; SMILES COC(=O)N(C)CC[C@@]1(c2ccc(OC)c(OC)c2)C=CC(=O)CC1; InChIKey CKDCKFZTWLVMGR-LJQANCHMSA-N; KEGG C12262
1,2-Dimethoxy-4-[2-(2-propenyloxy)ethenyl]-benzene (cpd09042): formula C13H16O3, charge 0, mass 220.0; SMILES C=CCO/C=C/c1ccc(OC)c(OC)c1; InChIKey LLOQMOYWWWKULV-VQHVLOKHSA-N; KEGG C12263
6-(2-Methoxyvinyl)benzo[1,3]dioxole-5-carboxylic acid (cpd09043): formula C11H9O5, charge -1, mass 221.0; SMILES CO/C=C/c1cc2c(cc1C(=O)[O-])OCO2; InChIKey VMSMVFCULXKAAA-NSCUHMNNSA-M; KEGG C12264
Lichenysin D (cpd09044): formula C42H70N8O12R, charge -1, mass 879.0; SMILES *C1CC(=O)N[C@@H](CCC(N)=O)C(=O)N[C@@H](CC(C)C)C(=O)N[C@H](CC(C)C)C(=O)N[C@@H](C(C)C)C(=O)N[C@@H](CCC(=O)[O-])C(=O)N[C@H](CC(C)C)C(=O)N[C@@H](C(C)CC)C(=O)O1; KEGG C12265
Iturin A (cpd09045): formula C37H51N12O14R, charge 0, mass 888.0; SMILES *C1CC(=O)N[C@@H](CC(N)=O)C(=O)N[C@H](Cc2ccc(O)cc2)C(=O)N[C@H](CC(N)=O)C(=O)N[C@@H](CCC(N)=O)C(=O)N2CCC[C@H]2C(=O)N[C@H](CC(N)=O)C(=O)N[C@@H](CO)C(=O)N1; KEGG C12266
Bacillomycin D (cpd09046): formula C37H50N10O15R, charge -1, mass 875.0; SMILES *C1CC(=O)N[C@@H](CC(N)=O)C(=O)N[C@H](Cc2ccc(O)cc2)C(=O)N[C@H](CC(N)=O)C(=O)N2CCC[C@H]2C(=O)N[C@@H](CCC(=O)[O-])C(=O)N[C@H](CO)C(=O)N[C@@H](C(C)O)C(=O)N1; KEGG C12267
Syringomycin (cpd09047): formula C44H68ClN14O17R, charge 2, mass 1112.0; SMILES *C(O)CC(=O)N[C@H]1COC(=O)[C@H]([C@H](O)CCl)NC(=O)[C@H]([C@H](O)C(=O)[O-])NC(=O)C(CC)=NC(=O)[C@H](Cc2ccccc2)NC(=O)[C@H](CCCNC(N)=[NH2+])NC(=O)[C@@H](CC[NH3+])NC(=O)[C@H](CC[NH3+])NC(=O)[C@@H](CO)NC1=O; KEGG C12268
NMDA (cpd09048): formula C5H8NO4, charge -1, mass 146.0; SMILES C[NH2+][C@H](CC(=O)[O-])C(=O)[O-]; InChIKey HOKKHZGPKSLGJE-GSVOUGTGSA-M; synonyms N-methyl-D-aspartate; N-Methyl-D-aspartate; N-Methyl-D-aspartic acid; N-methyl-D-aspartic acid; KEGG C12269; MetaCyc CPD-10705
Arachidonoyl dopamine (cpd09050): formula C28H41NO3, charge 0, mass 439.0; SMILES CCCCC/C=C\C/C=C\C/C=C\C/C=C\CCCC(=O)NCCc1ccc(O)c(O)c1; InChIKey MVVPIAAVGAWJNQ-DOFZRALJSA-N; synonyms N-arachidonoyl-dopamine; N-Arachidonyl dopamine; KEGG C12271; MetaCyc CPD-22219
N-Oleoyl dopamine (cpd09051): formula C26H43NO3, charge 0, mass 417.0; SMILES CCCCCCCC/C=C\CCCCCCCC(=O)NCCc1ccc(O)c(O)c1; InChIKey QQBPLXNESPTPNU-KTKRTIGZSA-N; synonyms (9Z)-N-[2-(3,4-dihydroxyphenyl)ethyl]octadec-9-enamide; N-oleoyldopamine; N-(9Z-octadecanoyl)-dopamine; N-[2-(3,4-dihydroxyphenyl)ethyl]-9Z-octadecenamide; OLDA; KEGG C12272; MetaCyc CPD-25798; ChEBI 31883; reaction: Oleoyl-CoA + Dopamine <=> CoA + H+ + N-Oleoyl dopamine (rxn53138)
Calcium hydroxide (cpd09053): formula H4CaO2, charge 2, mass 74.0; SMILES O.O.[Ca+2]; InChIKey AXCZMVOFGPJBDE-UHFFFAOYSA-N; KEGG C12277
Copper gluconate (cpd09054): formula C12H22CuO14, charge 0, mass 390.0; SMILES O=C([O-])[C@H](O)[C@@H](O)[C@H](O)[C@H](O)CO.O=C([O-])[C@H](O)[C@@H](O)[C@H](O)[C@H](O)CO.[Cu+2]; InChIKey OCUCCJIRFHNWBP-IYEMJOQQSA-L; KEGG C12278
Methyl acetyl ricinoleate (cpd09056): formula C21H38O4, charge 0, mass 354.0; SMILES CCCCCCC(C/C=C\CCCCCCCC(=O)OC)OC(C)=O; InChIKey CMOYPQWMTBSLJK-KAMYIIQDSA-N; KEGG C12280
Saccharin sodium anhydrous (cpd09057): formula C7H4NNaO3S, charge 0, mass 23.0; SMILES O=S1(=O)N=C([O-])c2ccccc21.[Na+]; InChIKey WINXNKPZLFISPD-UHFFFAOYSA-M; KEGG C12284